One subsystem of iG2583_1286, a genome-scale metabolic model of Escherichia coli O55:H7 str. CB9615: 1 reaction and 1 gene.

1. Pseudouridylate synthase
   2 H+ + Alpha-D-Ribose 5-phosphate + Uracil -> H2O + Pseudouridine 5 phosphate C9H11N2O9P  (cytosol)
   Genes: rluD [G2583_3177]

Subsystem: Translation